Kinetic measurements of one enzymatic reaction
Escherichia coli: ribonucleoside-diphosphate reductase (EC 1.17.4.1).
  - forward direction; rate law Michaelis-Menten; pH 7.6, 37 °C; Km(Reduced glutaredoxin) 1.3e-07 M, concentration(Reduced glutaredoxin) 0 to 2e-06 M, concentration(unknown compound) 0.167 mg/ml, Vmax 0.1167 katal g^-1
  - forward direction; rate law Michaelis-Menten; pH 7.6, 37 °C; Km(Reduced glutaredoxin) 3.5e-07 M, concentration(unknown compound) 0.167 mg/ml, concentration(Reduced glutaredoxin) 0 to 2e-06 M, Vmax 0.005833 katal g^-1

Reaction: CDP + Reduced glutaredoxin <-> H2O + dCDP + Oxidized glutaredoxin (SABIO-RK)